MNXR200306: reaction in the MetaNetX namespace

Reaction: L-alanine + a [SimA NRPS]-intermediate 10 + ATP = diphosphate + a [SimA NRPS]-intermediate 11 + H(+) + AMP
Mass and charge balanced.
EC numbers: 6.2.1

The same reaction in each source database:
- MetaCyc RXN-23805: ATP + L-alanine + a [SimA NRPS]-intermediate 10 => a [SimA NRPS]-intermediate 11 + AMP + diphosphate + H+
